# Phosphatidylethanolamine + G00149 <=> 1,2-Diacyl-sn-glycerol + G13044
KEGG reaction R08107

Equation:
Phosphatidylethanolamine + G00149 <=> 1,2-Diacyl-sn-glycerol + G13044

Compounds:
* Phosphatidylethanolamine (C00350, C7H12NO8PR2)
* 1,2-Diacyl-sn-glycerol (C00641, C5H6O5R2)

Substrate-product pairs:
* Phosphatidylethanolamine / 1,2-Diacyl-sn-glycerol (RC00017)

Pathways:
* Glycosylphosphatidylinositol (GPI)-anchor biosynthesis (map00563)
* Metabolic pathways (map01100)

Modules:
* GPI-anchor biosynthesis, core oligosaccharide (M00065)

Enzymes:
* (EC 2.7.-.-)

Orthologs:
* GPI ethanolamine phosphate transferase 2/3 subunit F (PIGF, K05287): human PIGF; budding yeast GPI11; Arabidopsis AT1G16040
* GPI ethanolamine phosphate transferase 3 subunit O (PIGO, K05288): human PIGO; budding yeast GPI13; Arabidopsis AT5G17250
